Reaction: benzoyl-CoA + CO2 + a reduced two electron carrier = CoA + phenylglyoxylate + Acceptor
Not balanced or not checked.
Compounds:
- benzoyl-CoA (MNXM1363941; chebi:57369), C28H36N7O17P3S, charge -4, SMILES CC(C)(COP(=O)([O-])OP(=O)([O-])OC[C@H]1O[C@@H](N2C=NC3=C2N=CN=C3N)[C@H](O)[C@@H]1OP(=O)([O-])[O-])[C@@H](O)C(=O)NCCC(=O)NCCSC(=O)C1=CC=CC=C1
- CO2 (MNXM13; chebi:16526), CO2, charge 0, SMILES O=C=O
- a reduced two electron carrier (MNXM36; metacycM:Donor-H2), H4*, charge 0, SMILES [H][*]([H])([H])[H]
- CoA (MNXM727276; chebi:57287), C21H32N7O16P3S, charge -4, SMILES CC(C)(COP(=O)([O-])OP(=O)([O-])OC[C@H]1O[C@@H](N2C=NC3=C2N=CN=C3N)[C@H](O)[C@@H]1OP(=O)([O-])[O-])[C@@H](O)C(=O)NCCC(=O)NCCS
- phenylglyoxylate (MNXM764; chebi:36656), C8H5O3, charge -1, SMILES O=C([O-])C(=O)C1=CC=CC=C1
- Acceptor (MNXM8975; keggC:C00028)

The same reaction in each source database:
- ModelSEED: CoA + H+ + Benzoylformate + Acceptor = CO2 + Benzoyl-CoA + Donor-H2

Names: PHENGLYOXRED-RXN.c
EC numbers: 1.2.-.-
Source identifiers: ModelSEED rxn20534
MetaNetX MNXR116120
